MNXR196309: malonyl-CoA:hexanoyl-CoA malonyltransferase (3,5,7-trioxododecanoyl-CoA-forming)

Reaction: hexanoyl-CoA + 3 malonyl-CoA + 3 H(+) = 3,5,7-trioxododecanoyl-CoA + 3 CO2 + 3 CoA
Mass and charge balanced.
EC numbers: 2.3.1.206 (3,5,7-trioxododecanoyl-CoA synthase)

The same reaction in each source database:
- KEGG R10171 (malonyl-CoA:hexanoyl-CoA malonyltransferase (3,5,7-trioxododecanoyl-CoA-forming)): 3 Malonyl-CoA + Hexanoyl-CoA <=> 3 CoA + 3,5,7-Trioxododecanoyl-CoA + 3 CO2
- MetaCyc RXN-7852: hexanoyl-CoA + 3 malonyl-CoA + 3 H+ => 3,5,7-trioxododecanoyl-CoA + 3 coenzyme A + 3 CO2
- Rhea 34119: hexanoyl-CoA + 3 malonyl-CoA + 3 H(+) = 3,5,7-trioxododecanoyl-CoA + 3 CO2 + 3 CoA
